4-(((4-carboxybutyl) (2- (5-fluoro-2-((4'-(trifluoromethyl) biphenyl-4-yl)methoxy)phenyl)ethyl) amino)methyl)benzoic acid
Rattus norvegicus, Comparative Toxicogenomics Database, MeSH C528797

Interactions in context:
- [4-(((4-carboxybutyl) (2- (5-fluoro-2-((4'-(trifluoromethyl) biphenyl-4-yl)methoxy)phenyl)ethyl) amino)methyl)benzoic acid co-treated with Doxorubicin] results in increased expression of ATG5 protein (PMID 32652078)
- 4-(((4-carboxybutyl) (2- (5-fluoro-2-((4'-(trifluoromethyl) biphenyl-4-yl)methoxy)phenyl)ethyl) amino)methyl)benzoic acid affects the reaction [Doxorubicin affects the expression of BCL2 protein] (PMID 32652078)
- 4-(((4-carboxybutyl) (2- (5-fluoro-2-((4'-(trifluoromethyl) biphenyl-4-yl)methoxy)phenyl)ethyl) amino)methyl)benzoic acid inhibits the reaction [Doxorubicin results in increased cleavage of CASP3 protein] (PMID 32652078)
- 4-(((4-carboxybutyl) (2- (5-fluoro-2-((4'-(trifluoromethyl) biphenyl-4-yl)methoxy)phenyl)ethyl) amino)methyl)benzoic acid inhibits the reaction [Doxorubicin results in increased expression of SQSTM1 protein] (PMID 32652078)
- 4-(((4-carboxybutyl) (2- (5-fluoro-2-((4'-(trifluoromethyl) biphenyl-4-yl)methoxy)phenyl)ethyl) amino)methyl)benzoic acid inhibits the reaction [Doxorubicin results in increased phosphorylation of TP53 protein] (PMID 32652078)
- [4-(((4-carboxybutyl) (2- (5-fluoro-2-((4'-(trifluoromethyl) biphenyl-4-yl)methoxy)phenyl)ethyl) amino)methyl)benzoic acid co-treated with Doxorubicin] results in increased phosphorylation of VASP protein (PMID 32652078)

Effects on cell and tissue processes:
- 4-(((4-carboxybutyl) (2- (5-fluoro-2-((4'-(trifluoromethyl) biphenyl-4-yl)methoxy)phenyl)ethyl) amino)methyl)benzoic acid promotes the reaction [Doxorubicin results in increased autophagosome assembly], in Embryo, Mammalian, Heart, Myoblasts, Cell Line, Intracellular Space (PMID 32652078)
- 4-(((4-carboxybutyl) (2- (5-fluoro-2-((4'-(trifluoromethyl) biphenyl-4-yl)methoxy)phenyl)ethyl) amino)methyl)benzoic acid inhibits the reaction [Doxorubicin results in decreased cellular metabolic process], in Embryo, Mammalian, Heart, Myoblasts, Cell Line (PMID 32652078)
- 4-(((4-carboxybutyl) (2- (5-fluoro-2-((4'-(trifluoromethyl) biphenyl-4-yl)methoxy)phenyl)ethyl) amino)methyl)benzoic acid inhibits the reaction [[Doxorubicin affects reactive nitrogen species metabolic process] which results in increased abundance of 3-nitrotyrosine], in Embryo, Mammalian, Heart, Myoblasts, Cell Line, Intracellular Space (PMID 32652078)
- 4-(((4-carboxybutyl) (2- (5-fluoro-2-((4'-(trifluoromethyl) biphenyl-4-yl)methoxy)phenyl)ethyl) amino)methyl)benzoic acid inhibits the reaction [[Doxorubicin affects reactive oxygen species metabolic process] which results in increased abundance of Reactive Oxygen Species], in Embryo, Mammalian, Heart, Myoblasts, Cell Line, Mitochondria (PMID 32652078)
- 4-(((4-carboxybutyl) (2- (5-fluoro-2-((4'-(trifluoromethyl) biphenyl-4-yl)methoxy)phenyl)ethyl) amino)methyl)benzoic acid inhibits the reaction [Doxorubicin affects regulation of mitochondrial membrane potential], in Embryo, Mammalian, Heart, Myoblasts, Cell Line, Mitochondria (PMID 32652078)
